A KEGG ortholog group

Pathways
  Oxidative phosphorylation (map00190)
  Metabolic pathways (map01100)
  Lysosome (map04142)
  Phagosome (map04145)
  Vibrio cholerae infection (map05110)
  Epithelial cell signaling in Helicobacter pylori infection (map05120)
  Tuberculosis (map05152)
  Hepatitis B (map05161)
  Human papillomavirus infection (map05165)
  Rheumatoid arthritis (map05323)

Modules
  V-type ATPase, eukaryotes (M00160)

Diseases
  Congenital disorders of glycosylation type II (H00119)

Name of this ortholog: V-type H+-transporting ATPase S1 subunit
KEGG ortholog K03662
Symbol: ATPeVS1, ATP6S1

Genes in model organisms
  Homo sapiens (human): ATP6AP1
  Mus musculus (house mouse): Atp6ap1
  Drosophila melanogaster (fruit fly): VhaAC45
  Caenorhabditis elegans (nematode): vha-19
  Rattus norvegicus (rat): Atp6ap1
  Danio rerio (zebrafish): atp6ap1a, atp6ap1b

Cross-references
  TC: 8.A.107.1

References
  Yokoi H et al. Isolation of expressed sequences encoded by the human Xq terminal portion using microclone probes generated by laser microdissection. Genomics 20:404-11 (1994) PMID:8034313
